Organism: Shigella flexneri

Sub-pathway: phosphatidate from CDP-diacylglycerol
Step 1 of 1: CDP-diacylglycerol pyrophosphatase, gene cdh (SF3996), UniProt Q83IU1, EC 3.6.1.26
  a CDP-1,2-diacyl-sn-glycerol + H2O = a 1,2-diacyl-sn-glycero-3-phosphate + CMP + 2 H(+) [RHEA:15221]
  Location: Cell inner membrane; Single-pass membrane protein
  Evidence for the pathway: by sequence model

Pathway: CDP-diacylglycerol degradation (phospholipid metabolism) in Shigella flexneri.
